A biochemical reaction

Equation:
D-Mannose 6-phosphate <=> beta-D-Fructose 6-phosphate

Compounds:
- D-Mannose 6-phosphate (C00275, C6H13O9P)
- beta-D-Fructose 6-phosphate (C05345, C6H13O9P)

Substrate-product pairs:
- D-Mannose 6-phosphate / beta-D-Fructose 6-phosphate (RC00376)

This reaction is D-mannose-6-phosphate aldose-ketose-isomerase.
KEGG reaction R01819

Enzymes:
- mannose-6-phosphate isomerase (EC 5.3.1.8)

Orthologs:
- mannose-6-phosphate isomerase (manA, MPI, K01809): human MPI; budding yeast PMI40; Arabidopsis DIN9, MEE31; E. coli manA
- glucose/mannose-6-phosphate isomerase (pgi-pmi, K15916)
- mannose-1-phosphate guanylyltransferase / mannose-6-phosphate isomerase (algA, xanB, K16011)
